Network: HIV gp120 to CXCR4-GNB/G-RAC signaling pathway
KEGG network element N00434, Homo sapiens
Type: Pathogen

## Definition
Env -> (CXCR4,CCR5) -> GNB/G

## Steps
1) Env (env) activates (CXCR4,CCR5).
2) (CXCR4,CCR5) activates GNB/G (GNB1, GNB2, GNB3, GNB4, GNB5, GNG2, GNG3, GNG4, GNG5, GNG7, GNG8, GNG10, GNG11, GNG12, GNG13, GNGT1, GNGT2).

## Perturbants
* K19287 (Env)  gp160; HIV-1 envelope glycoprotein gp160

## Genes
* CXCR4; C-X-C motif chemokine receptor 4 (GeneID 7852)
* CCR5; C-C motif chemokine receptor 5 (gene/pseudogene) (GeneID 1234)
* GNB1; G protein subunit beta 1 (GeneID 2782)
* GNB2; G protein subunit beta 2 (GeneID 2783)
* GNB3; G protein subunit beta 3 (GeneID 2784)
* GNB4; G protein subunit beta 4 (GeneID 59345)
* GNB5; G protein subunit beta 5 (GeneID 10681)
* GNG2; G protein subunit gamma 2 (GeneID 54331)
* GNG3; G protein subunit gamma 3 (GeneID 2785)
* GNG4; G protein subunit gamma 4 (GeneID 2786)
* GNG5; G protein subunit gamma 5 (GeneID 2787)
* GNG7; G protein subunit gamma 7 (GeneID 2788)
* GNG8; G protein subunit gamma 8 (GeneID 94235)
* GNG10; G protein subunit gamma 10 (GeneID 2790)
* GNG11; G protein subunit gamma 11 (GeneID 2791)
* GNG12; G protein subunit gamma 12 (GeneID 55970)
* GNG13; G protein subunit gamma 13 (GeneID 51764)
* GNGT1; G protein subunit gamma transducin 1 (GeneID 2792)
* GNGT2; G protein subunit gamma transducin 2 (GeneID 2793)

## Network maps
* Chemokine signaling (nt06533)
* Human immunodeficiency virus 1 (HIV-1) (nt06161)

## Pathways
* Human immunodeficiency virus 1 infection (hsa05170)

## Diseases
* HIV infection (H01563)

## References
* Vorster PJ et al. LIM kinase 1 modulates cortical actin and CXCR4 cycling and is activated by HIV-1 to initiate viral infection. J Biol Chem 286:12554-64 (2011) doi:10.1074/jbc.M110.182238
* Evans VA et al. HIV persistence: chemokines and their signalling pathways. Cytokine Growth Factor Rev 23:151-7 (2012) doi:10.1016/j.cytogfr.2012.05.002
* Wu Y and Yoder A. Chemokine coreceptor signaling in HIV-1 infection and pathogenesis. PLoS Pathog 5:e1000520 (2009) doi:10.1371/journal.ppat.1000520
